# Mitochondrial Diseases
Organism: Homo sapiens
Source: DisGeNet, disease

Members (307):
1. AARS2, ABAT, ABCB7, ACAD9, ACO2, AFG3L2, AGK, AIFM1, ALDH1B1, ANO10, APTX, ATAD3A, ATAD3B, ATPAF2, BCS1L, BOLA1, BOLA2, BOLA3, BTD, C19orf12, C1QBP, CARS2, CEP89, CHCHD10, CHKB, CLPB, CLPP, COA1, COA3, COA5, COA6, COA8, COQ2, COQ4, COQ6, COQ7, COQ8A, COQ8B, COQ9, COX10, COX14, COX15, COX20, COX4I1, COX4I2, COX5A, COX5B, COX6A1, COX6B1, COX6C
2. COX7A1, COX7A2, COX7B, COX7B2, COX7C, COX8A, CYC1, CYCS, DARS2, DCC, DGUOK, DHTKD1, DLAT, DLD, DLST, DNA2, DNAJC19, DNM1L, DNM2, DYM, EARS2, ECHS1, ECSIT, ELAC2, EPRS1, ERCC6L2, ETFDH, ETHE1, FARS2, FASTKD2, FBP2, FBXL4, FDX2, FDXR, FH, FLAD1, FOXRED1, FXN, GARS1, GATB, GATC, GATM, GDAP1, GFER, GFM1, GFM2, GLRX5, GLUD1, GTPBP3, HARS2
3. HCCS, HIBCH, HLCS, HMGCL, HSD17B10, HSPA9, HSPD1, HTRA2, IARS2, IBA57, IDH3B, IER3IP1, ISCA2, ISCU, KARS1, LACTB, LARS2, LETM1, LIAS, LIPT1, LIPT2, LONP1, LRPPRC, LYRM4, LYRM7, MARS2, MDH2, MECR, MFF, MFN2, MGME1, MICU1, MPC1, MPV17, MRPL12, MRPL3, MRPL40, MRPL44, MRPS16, MRPS22, MRPS23, MRPS34, MRPS7, MTFMT, MTO1, MTPAP, NADK2, NARS2, NAXE, NDUFA10
4. NDUFA11, NDUFA12, NDUFA13, NDUFA2, NDUFA3, NDUFA4, NDUFA5, NDUFA6, NDUFA7, NDUFA8, NDUFA9, NDUFAB1, NDUFAF1, NDUFAF2, NDUFAF3, NDUFAF4, NDUFAF5, NDUFAF6, NDUFB10, NDUFB11, NDUFB2, NDUFB3, NDUFB4, NDUFB5, NDUFB6, NDUFB7, NDUFB8, NDUFB9, NDUFC1, NDUFC2, NDUFS1, NDUFS2, NDUFS3, NDUFS4, NDUFS5, NDUFS6, NDUFS7, NDUFS8, NDUFV1, NDUFV2, NDUFV3, NFS1, NFU1, NNT, NOL3, NOS2, NUBPL, OGDH, OPA1, OPA3
5. OXA1L, PANK2, PARS2, PDHA1, PDHB, PDHX, PDK1, PDK2, PDK3, PDK4, PDP1, PDP2, PDPR, PDSS1, PDSS2, PET100, PITRM1, PMPCA, PNPLA4, PNPLA8, PNPT1, POLG, POLG2, POP1, PPA2, PTCD1, PUS1, PYCR1, QARS1, QRSL1, RARS2, RMND1, RNASEH1, ROBO3, RRM2B, RTN4IP1, SACS, SAMHD1, SARS2, SCO1, SCO2, SDHA, SDHAF1, SDHAF2, SDHB, SDHC, SDHD, SERAC1, SFXN4, SLC19A2
6. SLC19A3, SLC25A12, SLC25A13, SLC25A19, SLC25A22, SLC25A26, SLC25A38, SLC25A4, SLC25A40, SLC25A42, SLC25A46, SOD2, SPG7, SRRT, STAT2, SUCLA2, SUCLG1, SUCLG2, SURF1, TACO1, TAFAZZIN, TANGO2, TARS2, TIMM44, TIMM50, TIMM8A, TK2, TMEM126A, TMEM126B, TMEM70, TPK1, TRAP1, TRIT1, TRMT10C, TRMT5, TRMU, TRNT1, TSFM, TTC19, TUFM, TWNK, TXN2, TYMP, UQCC2, UQCC3, UQCRB, UQCRC1, UQCRC2, UQCRFS1, UQCRH
7. UQCRQ, VARS2, VPS13C, WARS2, WWTR1, XPNPEP3, YARS2